CLIP4: innate immunity interactions
Curated in InnateDB. Organism: Homo sapiens.

APP interacts with CLIP4 (physical association). protein array, PMID 21832049